hsa-miR-422a
Homo sapiens, miRTarBase

Content: experimentally tested microRNA to target interactions; genes are those of the organism named

Repressed targets with strong evidence (8):
- CRIM1 (cysteine rich transmembrane BMP regulator 1): Luciferase reporter assay, Western blotting, Immunoprecipitaion (IP), Immunohistochemistry (IHC), RNA-seq, Immunofluorescence, qRT-PCR, In situ hybridization; PMID 32061262
- CYP7A1 (cytochrome P450 family 7 subfamily A member 1): qRT-PCR, Luciferase reporter assay (site UGUUUUCAUUUGUAUAAGUCCAU, UGUUUCAUUUGUAUAAGUCCAU); PMID 20351063
- FOXE1 (forkhead box E1): Luciferase reporter assay, Northern blot, ; PMID 25251503
- FOXG1 (forkhead box G1): Luciferase reporter assay, Northern blot, ; PMID 25251503
- FOXQ1 (forkhead box Q1): Luciferase reporter assay, Northern blot, ; Luciferase reporter assay, Western blotting, Immunoprecipitaion (IP), Immunohistochemistry (IHC), RNA-seq, qRT-PCR, In situ hybridization; PMID 25251503, 32061262
- MECP2 (methyl-CpG binding protein 2): Luciferase reporter assay, Western blotting; PMID 36847916
- PIK3CA (phosphatidylinositol-4,5-bisphosphate 3-kinase catalytic subunit alpha): Luciferase reporter assay, qRT-PCR, Western blot; PMID 27648359
- TGFB1 (transforming growth factor beta 1): Luciferase reporter assay, qRT-PCR, Western blot (site CAAAAGGGGAAAAAAGUCCAGG, CAAAAGGGGAAAAUUCAGGUCG); PMID 27779704

Tested and not found to be a functional target (1):
- CYP8B1 (cytochrome P450 family 8 subfamily B member 1): qRT-PCR, Luciferase reporter assay; PMID 20351063

Weak evidence from CLASH, PMID 23622248 (2):
- MLF1 (myeloid leukemia factor 1)
- RPS7 (ribosomal protein S7)

Weak evidence from HITS-CLIP, PMID 19536157 (5):
- DCTPP1 (dCTP pyrophosphatase 1)
- HIPK3 (homeodomain interacting protein kinase 3)
- PPARGC1B (PPARG coactivator 1 beta)
- RCC2 (regulator of chromosome condensation 2)
- WDR33 (WD repeat domain 33)

Weak evidence from HITS-CLIP, PMID 23313552 (3):
ACACA, LGSN, P4HB

Weak evidence from HITS-CLIP, PMID 23824327 (3):
NDST1, TGFB2, MYRF

Weak evidence from HITS-CLIP, PMID 27418678 (2):
- CELF4 (CUGBP Elav-like family member 4)
- IGDCC3 (immunoglobulin superfamily DCC subclass member 3)

Weak evidence from HITS-CLIP, PMID 28735896 (1):
DPY19L3

Weak evidence from Immunohistochemistry, qRT-PCR, PMID 27281619 (1):
- NT5E (5'-nucleotidase ecto)

Weak evidence from PAR-CLIP, PMID 20371350 (2):
- CACNG8 (calcium voltage-gated channel auxiliary subunit gamma 8)
- WTAP (WT1 associated protein)

Weak evidence from PAR-CLIP, PMID 21572407 (2):
- RAP1B (RAP1B, member of RAS oncogene family)
- AKT1 (AKT serine/threonine kinase 1)

Weak evidence from PAR-CLIP, PMID 22012620 (7):
- ARGFX (arginine-fifty homeobox)
- ARL8B (ARF like GTPase 8B)
- CYP20A1 (cytochrome P450 family 20 subfamily A member 1)
- ESYT2 (extended synaptotagmin 2)
- HAUS3 (HAUS augmin like complex subunit 3)
- PRKD2 (protein kinase D2)
- SPA17 (sperm autoantigenic protein 17)

Weak evidence from PAR-CLIP, PMID 22291592 (1):
- KCNJ6 (potassium inwardly rectifying channel subfamily J member 6)

Weak evidence from PAR-CLIP, PMID 23446348 (2):
TXNL1 VPS37B

Weak evidence from PAR-CLIP, PMID 23592263 (2):
- REST (RE1 silencing transcription factor)
- ZNF609 (zinc finger protein 609)

Weak evidence from PAR-CLIP, PMID 26701625 (2):
LMNB2, YY1

Weak evidence from PAR-CLIP, PMID 27292025 (2):
- CAB39 (calcium binding protein 39)
- RDH11 (retinol dehydrogenase 11)

Weak evidence from qRT-PCR, PMID 25845814 (1):
TERT
